Organism: Haemophilus influenzae (strain PittGG)

Member: Putative 8-amino-7-oxononanoate synthase, gene bioF (CGSHiGG_00190), UniProt A5UJ44, EC 2.3.1.47
  6-carboxyhexanoyl-[ACP] + L-alanine + H(+) = (8S)-8-amino-7-oxononanoate + holo-[ACP] + CO2 [RHEA:42288]
  Cofactors: pyridoxal 5'-phosphate
  Function: Catalyzes the decarboxylative condensation of pimeloyl-[acyl-carrier protein] and L-alanine to produce 8-amino-7-oxononanoate (AON), [acyl-carrier protein], and carbon dioxide.

Sub-pathway: biotin from 7,8-diaminononanoate
Step 2 of 2: Biotin synthase, gene bioB (CGSHiGG_08725), UniProt A5UIF3, EC 2.8.1.6
  (4R,5S)-dethiobiotin + (sulfur carrier)-SH + 2 reduced [2Fe-2S]-[ferredoxin] + 2 S-adenosyl-L-methionine = (sulfur carrier)-H + biotin + 2 5'-deoxyadenosine + 2 L-methionine + 2 oxidized [2Fe-2S]-[ferredoxin] [RHEA:22060]
  Cofactors: [4Fe-4S] cluster, [2Fe-2S] cluster
  Function: Catalyzes the conversion of dethiobiotin (DTB) to biotin by the insertion of a sulfur atom into dethiobiotin via a radical-based mechanism.
  Evidence for the pathway: by sequence model

Pathway: biotin biosynthesis (cofactor biosynthesis) in Haemophilus influenzae (strain PittGG).
